trans-zeatin biosynthesis (MetaCyc pathway; reactions matched in BKMS-react)

- adenylate dimethylallyltransferase (ADP/ATP-dependent) (EC 2.5.1.112) [Arabidopsis thaliana IPT1, IPT3, IPT4, IPT5, IPT6, IPT7, IPT8]; adenylate dimethylallyltransferase (EC 2.5.1.27) [Arabidopsis thaliana IPT1]: dimethylallyl diphosphate + AMP = diphosphate + N6-(dimethylallyl)adenosine 5'-phosphate
   note: natural substrates
   ids: KEGG R04038; MetaCyc RXN-4307; SABIO-RK 3773; BRENDA BR44282
- adenylate dimethylallyltransferase (ADP/ATP-dependent) (EC 2.5.1.112) [Arabidopsis thaliana IPT1, IPT3, IPT4, IPT5, IPT6, IPT7, IPT8]; adenylate dimethylallyltransferase (EC 2.5.1.27) [Arabidopsis thaliana IPT1]: dimethylallyl diphosphate + ADP = diphosphate + N6-(dimethylallyl)adenosine 5'-diphosphate
   note: natural substrates
   ids: KEGG R08052; MetaCyc RXN-4305; SABIO-RK 7651; BRENDA BR50802
- adenylate dimethylallyltransferase (ADP/ATP-dependent) (EC 2.5.1.112) [Arabidopsis thaliana IPT1, IPT3, IPT4, IPT5, IPT6, IPT7, IPT8]; adenylate dimethylallyltransferase (EC 2.5.1.27) [Arabidopsis thaliana IPT1]: dimethylallyl diphosphate + ATP = diphosphate + N6-(dimethylallyl)adenosine 5'-triphosphate
   note: natural substrates
   ids: KEGG R08051; MetaCyc RXN-4303; SABIO-RK 7652; BRENDA BR50803
-  (EC 1.14.14): N6-(Delta2-isopentenyl)-adenosine 5'-triphosphate + dioxygen + reduced [NADPH-hemoprotein reductase] = trans-zeatin riboside triphosphate + oxidized [NADPH-hemoprotein reductase] + H2O
   note: natural substrates, generic, protein
   ids: MetaCyc RXN-4304
-  (EC 1.14.14): N6-(Delta2-isopentenyl)-adenosine 5'-diphosphate + dioxygen + reduced [NADPH-hemoprotein reductase] = trans-zeatin riboside diphosphate + oxidized [NADPH-hemoprotein reductase] + H2O
   note: natural substrates, generic, protein
   ids: MetaCyc RXN-4306
-  (EC 1.14.14): N6-prenyladenosine 5'-phosphate + dioxygen + reduced [NADPH-hemoprotein reductase] = trans-zeatin riboside monophosphate + oxidized [NADPH-hemoprotein reductase] + H2O
   note: natural substrates, generic, protein
   ids: MetaCyc RXN-4308
-  (EC 3.2.2): N6-prenyladenosine 5'-phosphate + H2O = D-ribofuranose 5-phosphate + N6-dimethylallyladenine
   note: natural substrates
   ids: MetaCyc RXN-4313
- no enzyme assigned: N6-dimethylallyladenine + H2O + oxidized electron carrier = trans-zeatin + reduced two electron carrier
   note: natural substrates, generic
   ids: MetaCyc RXN-4317
- no enzyme assigned: trans-Zeatin riboside triphosphate + H2O <=> trans-Zeatin riboside diphosphate + Orthophosphate
   note: natural substrates
   ids: KEGG R08063; MetaCyc RXN-4310
- no enzyme assigned: trans-Zeatin riboside diphosphate + H2O <=> trans-Zeatin riboside monophosphate + Orthophosphate
   note: natural substrates
   ids: KEGG R08064; MetaCyc RXN-4312
- no enzyme assigned: trans-zeatin riboside monophosphate + H2O = trans-zeatin + D-ribofuranose 5-phosphate
   note: natural substrates
   ids: MetaCyc RXN-4314
Gene names in square brackets are Swiss-Prot proteins with that EC number.